MNXR169906: long-chain-3-hydroxyacyl-CoA dehydrogenase

Reaction: a long-chain 3-oxo-fatty acyl-CoA + NADH = a (3S)-3-hydroxyacyl-CoA + NAD(+)
Not balanced or not checked.
EC numbers: 1.1.1.211 (long-chain-3-hydroxyacyl-CoA dehydrogenase)

The same reaction in each source database:
- Rhea 52656: a long-chain (3S)-3-hydroxy fatty acyl-CoA + NAD(+) = a long-chain 3-oxo-fatty acyl-CoA + NADH + H(+)
